RHEA:74175: secondary-alkyl amine dehydrogenase [NAD(P)(+)]

Enzyme classification: EC 1.4.1.28, secondary-alkyl amine dehydrogenase [NAD(P)(+)]
Equation: a secondary alkyl amine + NAD(+) + H2O = a ketone + NH4(+) + NADH + H(+)
Participants:
- a secondary alkyl amine [two-alkyl ammonium ion]: CHEBI:193112; formula CH4NR2, charge 1; SMILES *C(*)[NH3+]
- NAD(+) [NAD(1−)]: CHEBI:57540; formula C21H26N7O14P2, charge -1; SMILES NC(=O)c1ccc[n+]([C@@H]2O[C@H](COP(=O)([O-])OP(=O)([O-])OC[C@H]3O[C@@H](n4cnc5c(N)ncnc54)[C@H](O)[C@@H]3O)[C@@H](O)[C@H]2O)c1
- H2O [water]: CHEBI:15377; formula H2O, charge 0; SMILES O
- a ketone [ketone]: CHEBI:17087; formula COR2, charge 0; SMILES [1*]C([2*])=O
- NH4(+) [ammonium]: CHEBI:28938; formula H4N, charge 1; SMILES [NH4+]
- NADH [NADH(2−)]: CHEBI:57945; formula C21H27N7O14P2, charge -2; SMILES NC(=O)C1=CN([C@@H]2O[C@H](COP(=O)([O-])OP(=O)([O-])OC[C@H]3O[C@@H](n4cnc5c(N)ncnc54)[C@H](O)[C@@H]3O)[C@@H](O)[C@H]2O)C=CC1
- H(+) [hydron]: CHEBI:15378; formula H, charge 1; SMILES [H+]
Reaction SMILES (left to right): *C(*)[NH3+].NC(=O)C1=CC=C[N+]([C@@H]2O[C@H](COP(=O)([O-])OP(=O)([O-])OC[C@H]3O[C@@H](N4C=NC5=C4N=CN=C5N)[C@H](O)[C@@H]3O)[C@@H](O)[C@H]2O)=C1.[H]O[H]>>[1*]C([2*])=O.[H][N+]([H])([H])[H].NC(=O)C1=CN([C@@H]2O[C@H](COP(=O)([O-])OP(=O)([O-])OC[C@H]3O[C@@H](N4C=NC5=C4N=CN=C5N)[C@H](O)[C@@H]3O)[C@@H](O)[C@H]2O)C=CC1.[H+]
Status: approved, chemically balanced.
Cross-references: KEGG R13021; MetaCyc RXN-22958
Comment: Published in: Itoh, N., Yachi, C. and Kudome, T. Determining a novel NAD+-dependent amine dehydrogenase with a broad substrate range from Streptomyces virginiae IFO 12827: purification and characterization. Journal of Molecular Catalysis B: Enzymatic 10 (2000) 281–290. DOI:10.1016/S1381-1177(00)00111-9 Mayol, O., David, S., Darii, E., Debard, A., Mariage, A., Pellouin, V., Petit, J.L., Salanoubat, M., de Berardinis, V., Zaparucha, A. and Vergne-Vaxelaire, C. Asymmetric reductive amination by a wild-type amine dehydrogenase from the thermophilic bacteria Petrotoga mobilis. Catalysis Science & Technology 6 (2016) 7421–7428. DOI:10.1039/C6CY01625A Mayol, O., Bastard, K., Beloti, L., Frese, A., Turkenburg, J.P., Petit, J.L., Mariage, A., Debard, A., Pellouin, V., Perret, A., de Berardinis, V., Zaparucha, A., Grogan, G. and Vergne-Vaxelaire, C. A family of native amine dehydrogenases for the asymmetric reductive amination of ketones. Nature Catalysis 2 (2019) 324–333. DOI:10.1038/s41929-019-0249-z Lee, S., Jeon, H., Giri, P., Lee, U.J., Jung, H., Lim, S., Sarak, S., Khobragade, T.P., Kim, B.G. and Yun, H. The reductive amination of carbonyl compounds using native amine dehydrogenase from Laribacter hongkongensis. Biotechnol. Bioprocess Eng. 26 (2021) 384–391. DOI:10.1007/s12257-021-0113-2
General form of 16 reaction(s):
- an L-alpha-amino acid + NAD(+) + H2O = a 2-oxocarboxylate + NH4(+) + NADH + H(+) (RHEA:10396)
- (3S,5S)-3,5-diaminohexanoate + NAD(+) + H2O = (5S)-5-amino-3-oxohexanoate + NH4(+) + NADH + H(+) (RHEA:19633)
- (2R,4S)-2,4-diaminopentanoate + NAD(+) + H2O = (2R)-2-amino-4-oxopentanoate + NH4(+) + NADH + H(+) (RHEA:24196)
- 2-amino-2,3,7-trideoxy-D-lyxo-hept-6-ulosonate + NAD(+) + H2O = 3,7-dideoxy-D-threo-hepto-2,6-diuolosonate + NH4(+) + NADH + H(+) (RHEA:26010)
- (3R)-beta-leucine + NAD(+) + H2O = 4-methyl-3-oxopentanoate + NH4(+) + NADH + H(+) (RHEA:31051)
- serinol + NAD(+) + H2O = dihydroxyacetone + NH4(+) + NADH + H(+) (RHEA:75915)
- (S)-4-aminopentanoate + NAD(+) + H2O = 4-oxopentanoate + NH4(+) + NADH + H(+) (RHEA:75923)
- cyclohexylamine + NAD(+) + H2O = cyclohexanone + NH4(+) + NADH + H(+) (RHEA:75927)
- (R)-sec-butylamine + NAD(+) + H2O = butan-2-one + NH4(+) + NADH + H(+) (RHEA:76847)
- (S)-sec-butylamine + NAD(+) + H2O = butan-2-one + NH4(+) + NADH + H(+) (RHEA:76851)
- 2-aminopentane + NAD(+) + H2O = pentan-2-one + NH4(+) + NADH + H(+) (RHEA:76855)
- 3-aminopentane + NAD(+) + H2O = pentan-3-one + NH4(+) + NADH + H(+) (RHEA:76859)
- hexan-2-amine + NAD(+) + H2O = hexan-2-one + NH4(+) + NADH + H(+) (RHEA:76875)
- (1S)-2-methyl-cyclohexylamine + NAD(+) + H2O = 2-methylcyclohexanone + NH4(+) + NADH + H(+) (RHEA:76903)
- (1S)-3-methyl-cyclohexylamine + NAD(+) + H2O = 3-methylcyclohexanone + NH4(+) + NADH + H(+) (RHEA:76911)
- 2-methylpropan-1-amine + NAD(+) + H2O = 2-methylpropanal + NH4(+) + NADH + H(+) (RHEA:76935)

Enzymes curated in Swiss-Prot (2 proteins, 2 organisms):
- Petrotoga mobilis (strain DSM 10674 / SJ95): Pmob_1166, Amine dehydrogenase (A9BHL2; experimental)
- Streptomyces virginiae (Streptomyces cinnamonensis): ADK75_29445, Amine dehydrogenase (A0A0L8M630; experimental)
